Pathway figure: Hexosamine Pathway Activation Improves Protein Homeostasis through the Integrated Stress Response
Paper: Hexosamine Pathway Activation Improves Protein Homeostasis through the Integrated Stress Response. Moritz Horn, et al. iScience. 2020 Mar 27;23(3):100887. PMC7033349, GA1
Possible Homo sapiens genes, matched automatically to the figure's text: GFPT1, ATF4, LSR

Caption: Figure.
